MAPK/JNK signalling: a potential autophagy regulation pathway
MAPK/JNK signalling: a potential autophagy regulation pathway. Yuan-Yuan Zhou, et al. Biosci Rep. 2015 Jun;35(3):e00199. PMC4613668, F2

MAPK/JNK signalling cascades involved in the regulation of autophagy. Autophagy is induced in response to the absence of amino acids compared with other stresses and regulated by a complicated signalling network delivering to JNK1 (green arrowheads). Constitutively-activated JNK1 leads to Bcl-2 phosphorylation at the amino acid residues (Thr69, Ser70 and Ser87), which dissociates Bcl-2 from Beclin1 and constitutes the Beclin1-related PI3K III complexes (black cambered arrowheads) and as a result, regulates autophagy. The complexes (Beclin1–hVps34–protein X) play stimulatory or inhibitory roles in different stages of autophagy according to protein X (mainly detailed in ). When activated, JNK phosphorylates and thus activates c-Jun/c-Fos, enhancing its transcriptional activity of Beclin 1.Activated JNK also induces FoxOs nuclear localization and increases its activity to regulate transcription of other ‘core’ ATG genes.

Candidate Homo sapiens genes, from OCR of the figure and alias matching: RAC1, AMBRA1, ATG5, ATG7, BNIP3, ULK2, ATG4B, ATG12
